Pathway: coenzyme F420 biosynthesis
Organism: Methanococcus aeolicus (strain ATCC BAA-1280 / DSM 17508 / OCM 812 / Nankai-3)

Class: Cofactor biosynthesis

Member: Lactaldehyde dehydrogenase, gene Maeo_1030, UniProt A6UVT6, EC 1.2.1.22
  (S)-lactaldehyde + NAD(+) + H2O = (S)-lactate + NADH + 2 H(+) [RHEA:14277]
  Function: Involved in F420 biosynthesis through the oxidation of lactaldehyde to lactate.
Member: 2-amino-5-formylamino-6-ribosylaminopyrimidin-4(3H)-one 5'-monophosphate deformylase, gene arfB (Maeo_0663), UniProt A6UUS5, EC 3.5.1.102
  2-amino-5-formylamino-6-(5-phospho-D-ribosylamino)pyrimidin-4(3H)-one + H2O = 2,5-diamino-6-(1-D-ribosylamino)pyrimidin-4(3H)-one 5'-phosphate + formate + H(+) [RHEA:27282]
  Cofactors: Fe(2+), Zn(2+)
  Function: Catalyzes the hydrolysis of the formamide of 2-amino-5-formylamino-6-ribosylamino-4(3H)-pyrimidinone 5'-monophosphate (FAPy) to form 2,5-diamino-6-ribosylamino-4(3H)-pyrimidinone 5'-phosphate (APy).
  Evidence for the pathway: by sequence model
Member: 2-phospho-L-lactate guanylyltransferase, gene cofC (Maeo_0658), UniProt A6UUS0, EC 2.7.7.68
  (2S)-2-phospholactate + GTP + H(+) = (2S)-lactyl-2-diphospho-5'-guanosine + diphosphate [RHEA:63424]
  Function: Guanylyltransferase that catalyzes the activation of (2S)-2-phospholactate (2-PL) as (2S)-lactyl-2-diphospho-5'-guanosine, via the condensation of 2-PL with GTP. It is involved in the biosynthesis of coenzyme F420, a hydride carrier cofactor.
  Evidence for the pathway: by sequence model
Member: L-fuculose phosphate aldolase, gene fucA (Maeo_0198), UniProt A6UTG8, EC 4.1.2.17
  L-fuculose 1-phosphate = (S)-lactaldehyde + dihydroxyacetone phosphate [RHEA:12933]
  Cofactors: Zn(2+)
  Function: Involved in the biosynthesis of the coenzyme F420 which requires phospholactate produced via the aldol cleavage of L-fuculose 1-phosphate and the NAD(+)-dependent oxidation of (S)-lactaldehyde. Catalyzes the reversible cleavage of L-fuculose 1-phosphate (Fuc1P) to yield dihydroxyacetone phosphate (DHAP) and S-lactaldehyde.
  Evidence for the pathway: by similarity
